Organism: Homo sapiens
Source: CORUM
Cell line: MDA-MB-231 cells
Purification: coimmunoprecipitation; pull down
Reference: PMID 29422613

Subunits (3):
- PTK2 (protein tyrosine kinase 2): Focal adhesion kinase 1
- GJB2 (gap junction protein beta 2): Gap junction beta-2 protein
- NANOG (Nanog homeobox): Homeobox protein NANOG

Complex: GJB2-NANOG-PTK2 complex
Cx26 promotes cancer stem cells (CSC) self-renewal by forming a signaling complex with the pluripotency transcription factor NANOG and focal adhesion kinase (FAK), resulting in NANOG stabilization and FAK activation. The unique signaling complex may be amenable for targeting and compromising triple-negative breast cancer CSC maintenance (PMID: 29422613).
Synonyms: CX26-FAK-NANOG complex
Functions: regulation of stem cell division
Disease: OMIM:114480 Breast cancer (PMID:29422613).
Drugs: Lorlatinib, a tyrosine kinase inhibitor and ROS1 inhibitor, impacts focal adhesion signaling (PMID: 37848034).
